Ptprq (MGI:MGI:1096349)
GO-CAM causal activity model. Organism: Mus musculus.

Annotated activities:
- Ptprq acts causally upstream of or within vestibular receptor cell morphogenesis [PMID 22357859]
- Ptprq acts causally upstream of or within detection of mechanical stimulus involved in sensory perception of sound [PMID 22357859]
- Ptprq acts causally upstream of or within neuromuscular process controlling balance [PMID 22357859]
- Ptprq acts causally upstream of or within hematopoietic progenitor cell differentiation [PMID 24029230]
- Ptprq acts causally upstream of or within inner ear morphogenesis [PMID 14534255]
Other statements:
- Ptprq (located in stereocilium bundle (part of vestibular hair cell)) [PMID 22357859]